Type: complex
Organism: Homo sapiens

Targets:
- [this complex] increases the expression of DPPA4 by transcriptional regulation. PMID 31583686
- [this complex] increases the expression of GDF3 by transcriptional regulation. PMID 31583686
- [this complex] increases the expression of LEFTY2 by transcriptional regulation. PMID 31583686
- [this complex] increases the expression of LIN28A by transcriptional regulation. PMID 31583686
- [this complex] increases the expression of NANOG by transcriptional regulation. PMID 31583686
- [this complex] increases the expression of OTX2 by transcriptional regulation. PMID 31583686
- [this complex] increases the expression of PIM2 by transcriptional regulation. PMID 31583686
- [this complex] increases the expression of POU5F1 by transcriptional regulation. PMID 31583686
- [this complex] increases the expression of PRDM14 by transcriptional regulation. PMID 31583686
- [this complex] increases the expression of SALL4 by transcriptional regulation. PMID 31583686
- [this complex] increases the expression of SOX2 by transcriptional regulation. PMID 31583686
- [this complex] increases the expression of TDGF1 by transcriptional regulation. PMID 31583686
- [this complex] increases the expression of TRIM71 by transcriptional regulation. PMID 31583686

Regulator: SOX2/POU5F1
Identifier: SIGNOR-C73
Members: SOX2, POU5F1